12-Hydroxy-5,8,10,14-eicosatetraenoic Acid
Mus musculus, Comparative Toxicogenomics Database, MeSH D019377

Interactions in context:
- [ALOX15 protein affects the metabolism of Arachidonic Acid] which results in increased abundance of 12-Hydroxy-5,8,10,14-eicosatetraenoic Acid (PMID 21193584)
- 12-Hydroxy-5,8,10,14-eicosatetraenoic Acid inhibits the reaction [Calcium results in increased expression of KRT1 mRNA] (PMID 12069687)
- 12-Hydroxy-5,8,10,14-eicosatetraenoic Acid binds to and results in increased activity of PPARA protein (PMID 12069687)
- 12-Hydroxy-5,8,10,14-eicosatetraenoic Acid binds to and results in increased activity of PPARD protein (PMID 12069687)
- 12-Hydroxy-5,8,10,14-eicosatetraenoic Acid binds to and results in increased activity of PPARG protein (PMID 12069687)

Effects on cell and tissue processes:
- 12-Hydroxy-5,8,10,14-eicosatetraenoic Acid results in increased apoptotic process, in Pancreas, Cell Line, Tumor (PMID 9541492)
- 7-methyl-5-(1-((3-(trifluoromethyl)phenyl)acetyl)-2,3-dihydro-1H-indol-5-yl)-7H-pyrrolo(2,3-d)pyrimidin-4-amine inhibits the reaction [[Acrolein affects arachidonic acid metabolic process] which results in increased abundance of 12-Hydroxy-5,8,10,14-eicosatetraenoic Acid], in Insulin-Secreting Cells, Cell Line (PMID 34813903)
- [Acrolein affects arachidonic acid metabolic process] which results in increased abundance of 12-Hydroxy-5,8,10,14-eicosatetraenoic Acid, in Insulin-Secreting Cells, Cell Line (PMID 34813903)
- ferrostatin-1 inhibits the reaction [[Acrolein affects arachidonic acid metabolic process] which results in increased abundance of 12-Hydroxy-5,8,10,14-eicosatetraenoic Acid], in Insulin-Secreting Cells, Cell Line (PMID 34813903)
- Resveratrol inhibits the reaction [[Acrolein affects arachidonic acid metabolic process] which results in increased abundance of 12-Hydroxy-5,8,10,14-eicosatetraenoic Acid], in Insulin-Secreting Cells, Cell Line (PMID 34813903)
- Rosiglitazone inhibits the reaction [[Acrolein affects arachidonic acid metabolic process] which results in increased abundance of 12-Hydroxy-5,8,10,14-eicosatetraenoic Acid], in Insulin-Secreting Cells, Cell Line (PMID 34813903)
- [Acrolein results in increased ferroptosis] which results in increased abundance of 12-Hydroxy-5,8,10,14-eicosatetraenoic Acid, in Insulin-Secreting Cells, Cell Line (PMID 34813903)
- [[Choline deficiency co-treated with Methionine deficiency] results in increased positive regulation of lipid catabolic process] which results in increased abundance of 12-Hydroxy-5,8,10,14-eicosatetraenoic Acid, in Serum (PMID 25178843)
- Methionine inhibits the reaction [[[Choline deficiency co-treated with Methionine deficiency] results in increased positive regulation of lipid catabolic process] which results in increased abundance of 12-Hydroxy-5,8,10,14-eicosatetraenoic Acid], in Serum (PMID 25178843)
